Threonate (cpd01138) in ModelSEED biochemistry

formula C4H7O5, charge -1, mass 135.0; SMILES O=C([O-])[C@H](O)[C@@H](O)CO; InChIKey JPIJQSOTBSSVTP-STHAYSLISA-M

Synonyms: (2R,3S)-2,3,4-Trihydroxybutanoic acid; (2R,3S)-2,3,4-trihydroxybutanoate; L-Threonate; L-threonate; L-threonic acid; threonic acid

KEGG C01620; MetaCyc L-THREONATE; ChEBI 57561; BiGG thrnt

Formed in:
- H2O + O2 + L-Ascorbate => 2 H+ + Oxalate + Threonate (rxn00448, EC 1.13.11.13)
- H2O2 + dehydroascorbate (bicyclic form) => 3 H+ + Oxalate + Threonate (rxn23212)
- H2O + 4-O-oxalyl-L-threonate <=> H+ + Oxalate + Threonate (rxn23222)
Consumed in:
- NAD + Threonate <=> NADH + H+ + 3-Dehydro-L-threonate (rxn02651, EC 1.1.1.129)
- NAD + Threonate <=> NADH + H+ + 3-dehydro-L-threonate (rxn20017, EC 1.1.1.129)
- Threonate => Tartrate (rxn23224)
- NAD + Threonate <=> NADH + H+ + (3S)-3,4-dihydroxy-2-oxobutanoate (rxn46099, EC 1.1.1.411)